Kinetic measurements of one enzymatic reaction
Arabidopsis thaliana: fatty acid amide hydrolase (EC 3.5.1.99).
  - forward direction; rate law Michaelis-Menten; recombinant; pH 9, 30 °C; kcat/Km(Anandamide) 2.4e+04 M^-1 s^-1, concentration(Anandamide) 0 to 0.0005 M, Vmax 4.972e-06 mol s^-1 g^-1, concentration(unknown compound) 0.00125 mg/ml, kcat 0.33 s^-1, Km(Anandamide) 1.36e-05 M
Homo sapiens: amidase (EC 3.5.1.4).
  - forward direction; rate law Competitive inhibition; pH 9, 37 °C; specific enz. activity 4.133e-09 ± 3.833e-10 mol s^-1 g^-1, concentration(Anandamide) 1e-05 M, Ki(15-Hydroxyanandamide) 3.2e-06 ± 3e-07 M, concentration(15-Hydroxyanandamide) 1e-05 M
Homo sapiens: amidase (EC 3.5.1.4). Source: Anandamide hydrolysis by human cells in culture and brain (PMID 9822713).
  - forward direction; tissue brain; rate law Michaelis-Menten; pH 9, 37 °C; concentration(Anandamide) 0 to 2.1e-05 M, Vmax 1.333e-08 ± 1.25e-09 mol s^-1 g^-1, Km(Anandamide) 2e-06 ± 2e-07 M
  - forward direction; tissue CHP100 cell; rate law Michaelis-Menten; pH 9, 37 °C; Km(Anandamide) 6.5e-06 ± 6e-07 M, Vmax 5.333e-10 ± 5e-11 mol s^-1 g^-1, concentration(Anandamide) 0 to 2.1e-05 M
  - forward direction; tissue U937 cell; rate law Michaelis-Menten; pH 9, 37 °C; Km(Anandamide) 6.5e-06 ± 6e-07 M, Vmax 8.667e-09 ± 8.333e-10 mol s^-1 g^-1, concentration(Anandamide) 0 to 2.1e-05 M
  - forward direction; tissue meningioma cell; rate law Michaelis-Menten; pH 9, 37 °C; concentration(Anandamide) 0 to 2.1e-05 M, Vmax 6.167e-09 ± 6.667e-10 mol s^-1 g^-1, Km(Anandamide) 4e-06 ± 4e-07 M
  - forward direction; tissue brain
  - forward direction; tissue U937 cell
  - forward direction; tissue brain; inhibited by Linoleoylethanolamide; rate law Competitive inhibition; pH 9, 37 °C; concentration(Linoleoylethanolamide) 1e-05 M, specific enz. activity 7e-09 ± 7.5e-10 mol s^-1 g^-1, Ki(Linoleoylethanolamide) 9e-06 ± 9e-07 M, concentration(Anandamide) 1e-05 M
  - forward direction; tissue brain; inhibited by 13-Hydroxylinoleoylethanolamide; rate law Competitive inhibition; pH 9, 37 °C; Ki(13-Hydroxylinoleoylethanolamide) 3e-06 ± 3e-07 M, concentration(Anandamide) 1e-05 M, concentration(13-Hydroxylinoleoylethanolamide) 1e-05 M, specific enz. activity 3.25e-09 ± 3.833e-10 mol s^-1 g^-1
  - forward direction; tissue brain; inhibited by Phenylmethanesulfonyl fluoride
  - forward direction; tissue brain; inhibited by Iodoacetic acid
  - forward direction; tissue brain; inhibited by N-Ethylmaleimide
  - forward direction; tissue brain; inhibited by Sodium nitroprusside
  - forward direction; tissue brain; inhibited by S-Nitroso-N-acetylpenicillamine
  - forward direction; tissue brain; inhibited by Spermine NONOate
  - forward direction; tissue U937 cell; inhibited by 15-Hydroxyanandamide
  - forward direction; tissue U937 cell; inhibited by Linoleoylethanolamide
  - forward direction; tissue U937 cell; inhibited by 13-Hydroxylinoleoylethanolamide
  - forward direction; tissue U937 cell; inhibited by Phenylmethanesulfonyl fluoride
  - forward direction; tissue U937 cell; inhibited by Iodoacetic acid
  - forward direction; tissue U937 cell; inhibited by N-Ethylmaleimide
  - forward direction; tissue U937 cell; inhibited by Sodium nitroprusside
  - forward direction; tissue U937 cell; inhibited by S-Nitroso-N-acetylpenicillamine
  - forward direction; tissue U937 cell; inhibited by Spermine NONOate
  - forward direction; tissue brain; inhibited by 15-Hydroperoxyanandamide; rate law Competitive inhibition; pH 9, 37 °C; concentration(15-Hydroperoxyanandamide) 1e-05 to 2e-05 M, Ki(15-Hydroperoxyanandamide) 4.8e-06 ± 5e-07 M, concentration(Anandamide) 0 to 2.1e-05 M
  - forward direction; tissue brain; inhibited by 11-Hydroperoxyanandamide; rate law Competitive inhibition; pH 9, 37 °C; specific enz. activity 1.038e-08 ± 1e-09 mol s^-1 g^-1, concentration(Anandamide) 0 to 2.1e-05 M, concentration(11-Hydroperoxyanandamide) 1e-05 to 2e-05 M, Ki(11-Hydroperoxyanandamide) 5.2e-06 ± 5e-07 M
  - forward direction; tissue brain; inhibited by 11-Hydroxyanandamide; rate law Competitive inhibition; pH 9, 37 °C; concentration(Anandamide) 0 to 2.1e-05 M, Ki(11-Hydroxyanandamide) 4e-06 ± 4e-07 M, concentration(11-Hydroxyanandamide) 1e-05 to 2e-05 M
  - forward direction; tissue brain; inhibited by Linoleoylamide; rate law Competitive inhibition; pH 9, 37 °C; concentration(Linoleoylamide) 1e-05 to 2e-05 M, Ki(Linoleoylamide) 1.41e-05 ± 1.3e-06 M, concentration(Anandamide) 0 to 2.1e-05 M
  - forward direction; tissue brain; inhibited by Linoleoylmethylamide; rate law Competitive inhibition; pH 9, 37 °C; Ki(Linoleoylmethylamide) 2.45e-05 ± 2.1e-06 M, concentration(Linoleoylmethylamide) 1e-05 to 2e-05 M, concentration(Anandamide) 0 to 2.1e-05 M
  - forward direction; tissue brain; inhibited by 13-Hydroxylinoleoylamide; rate law Competitive inhibition; pH 9, 37 °C; Ki(13-Hydroxylinoleoylamide) 5.3e-06 ± 5e-07 M, concentration(13-Hydroxylinoleoylamide) 1e-05 to 2e-05 M, concentration(Anandamide) 0 to 2.1e-05 M
  - forward direction; tissue brain; inhibited by 13-Hydroxylinoleoylmethylamide; rate law Competitive inhibition; pH 9, 37 °C; Ki(13-Hydroxylinoleoylmethylamide) 9.3e-06 ± 9e-07 M, concentration(13-Hydroxylinoleoylmethylamide) 1e-05 to 2e-05 M, concentration(Anandamide) 0 to 2.1e-05 M
  - reverse direction; tissue brain
  - reverse direction; tissue U937 cell
Rattus norvegicus: fatty acid amide hydrolase (EC 3.5.1.99), Faah (P97612). Source: Discovery of boronic acids as novel and potent inhibitors of fatty acid amide hydrolase (PMID 18983140).
  - forward direction; tissue brain; inhibited by 3-(Trifluoromethyl)phenylboronic acid; concentration(Anandamide) 2e-06 M, IC50(3-(Trifluoromethyl)phenylboronic acid) 8e-08 M
  - forward direction; tissue brain; inhibited by (3-Cyanophenyl)boronic acid; IC50((3-Cyanophenyl)boronic acid) 1.6e-06 M, concentration(Anandamide) 2e-06 M
  - forward direction; tissue brain; inhibited by Biphenyl-3-boronic acid; concentration(Anandamide) 2e-06 M, IC50(Biphenyl-3-boronic acid) 1.3e-07 M
  - forward direction; tissue brain; inhibited by 3-Methoxyphenylboronic acid; IC50(3-Methoxyphenylboronic acid) 1.9e-06 M, concentration(Anandamide) 2e-06 M
  - forward direction; tissue brain; inhibited by (4-Fluorophenyl)boronic acid; concentration(Anandamide) 2e-06 M, IC50((4-Fluorophenyl)boronic acid) 1.5e-06 M
  - forward direction; tissue brain; inhibited by (4-Trifluoromethylphenyl)boronic acid; IC50((4-Trifluoromethylphenyl)boronic acid) 3.6e-08 M, concentration(Anandamide) 2e-06 M
  - forward direction; tissue brain; inhibited by (4-Nitrophenyl)boronic acid; IC50((4-Nitrophenyl)boronic acid) 2.1e-07 M, concentration(Anandamide) 2e-06 M
  - forward direction; tissue brain; inhibited by (4-Cyanophenyl)boronic acid; IC50((4-Cyanophenyl)boronic acid) 2.9e-07 M, concentration(Anandamide) 2e-06 M
  - forward direction; tissue brain; inhibited by 4-Biphenylboronic acid; IC50(4-Biphenylboronic acid) 2.1e-08 M, concentration(Anandamide) 2e-06 M
  - forward direction; tissue brain; inhibited by (4-Methoxyphenyl)boronic acid; concentration(Anandamide) 2e-06 M, IC50((4-Methoxyphenyl)boronic acid) 2e-06 M
  - forward direction; tissue brain; inhibited by 4-Nonylphenylboronic acid; concentration(Anandamide) 2e-06 M, IC50(4-Nonylphenylboronic acid) 9.1e-09 M
  - forward direction; tissue brain; inhibited by (2-Fluorophenyl)boronic acid; concentration(Anandamide) 2e-06 M, IC50((2-Fluorophenyl)boronic acid) 7.1e-07 M
  - forward direction; tissue brain; inhibited by (2-Trifluoromethylphenyl)boronic acid; concentration(Anandamide) 2e-06 M, IC50((2-Trifluoromethylphenyl)boronic acid) 6.8e-05 M
  - forward direction; tissue brain; inhibited by 2-Biphenylboronic acid; concentration(Anandamide) 2e-06 M, IC50(2-Biphenylboronic acid) 0.00011 M
  - forward direction; tissue brain; inhibited by 2-Methoxyphenylboronic acid; concentration(Anandamide) 2e-06 M, IC50(2-Methoxyphenylboronic acid) 1.3e-05 M
  - forward direction; tissue brain; inhibited by Phenylboronic acid; concentration(Anandamide) 2e-06 M, IC50(Phenylboronic acid) 2.6e-06 M
  - forward direction; tissue brain; inhibited by 1-Benzofuran-2-ylboronic acid; IC50(1-Benzofuran-2-ylboronic acid) 3.3e-07 M, concentration(Anandamide) 2e-06 M
  - forward direction; tissue brain; inhibited by 2-Fluoropyridine-5-boronic acid; IC50(2-Fluoropyridine-5-boronic acid) 1e-05 M, concentration(Anandamide) 2e-06 M
  - forward direction; tissue brain; inhibited by Phenylethane boronic acid; IC50(Phenylethane boronic acid) 1.3e-06 M, concentration(Anandamide) 2e-06 M
  - forward direction; tissue brain; inhibited by [(E)-2-(4-Biphenylyl)vinyl]boronic acid; concentration(Anandamide) 2e-06 M, IC50([(E)-2-(4-Biphenylyl)vinyl]boronic acid) 1.4e-08 M

Reaction: H2O + Anandamide <-> Ethanolamine + Arachidonate (SABIO-RK)